CMP phosphorylation

Source: MetaCyc pathway diagram

Processes:
1. ATP + CMP <=> CDP + ADP
   catalysed by: UMP/CMP kinase; YKL024C; Cmk
2. CDP + ATP => ADP + CTP
   catalysed by: nucleoside diphosphate kinase; nucleoside diphosphate kinase (NDK B, NDK A); AT4G09320; Adk; Ndk

Identifier: PWY-7205
